Caption: Hypothesized signaling model showing how signals associated with IL-8, CCL2, and interstitial flow (IF) activate a common regulator, both individually and in combination, to regulate macrophage migration directedness and speed. The input stimuli (IL-8, CCL2 and IF), associated cytokine receptors (CXCR1/2 and CCR2), and intermediary signaling species (S1–S8), including focal adhesion kinase (FAK) and heterotrimeric small G proteins, G(α, β, γ), are identified by their respective abbreviations and species variables ( and Equations [–] in section ‘Mathematical model development’). These elements contribute toward interconnected signaling pathway reactions (reaction numbers R1–R7).
Paper: Integrated in silico and 3D in vitro model of macrophage migration in response to physical and chemical factors in the tumor microenvironment. Sharon Wei Ling Lee, et al. Integr Biol (Camb). 2020 Apr;12(4):90-108. PMC7167463, F4
Pathway figure: Hypothesized signaling model showing how signals associated with IL-8, CCL2, and interstitial flow (IF) activate a common regulator, both individually and in combination, to regulate macrophage migration directedness and speed
